OTUD7B: pathway-derived functional interactions
Reactome functional interaction network. Organism: Homo sapiens.

OTUD7B is acted on by [expression control] ESR1, GABPA, PAX5.
OTUD7B is functionally linked, without direction, to [same complex] TRAF6.